Pathway: S-adenosyl-L-methionine biosynthesis
Organism: Triticum monococcum (Einkorn wheat) (Crithodium monococcum)

Class: Amino-acid biosynthesis

Sub-pathway: S-adenosyl-L-methionine from L-methionine
Step 1 of 1: S-adenosylmethionine synthase 1, gene SAMS1, UniProt A6XMY9, EC 2.5.1.6
  L-methionine + ATP + H2O = S-adenosyl-L-methionine + phosphate + diphosphate [RHEA:21080]
  Cofactors: Mn(2+), Mg(2+), Co(2+), K(+)
  Location: Cytoplasm
  Function: Catalyzes the formation of S-adenosylmethionine from methionine and ATP. The reaction comprises two steps that are both catalyzed by the same enzyme: formation of S-adenosylmethionine (AdoMet) and triphosphate, and subsequent hydrolysis of the triphosphate.
  Evidence for the pathway: by similarity
